Relations of Homo sapiens MIR29A in Comparative Toxicogenomics Database, through Pathway Commons
Pathway Commons computed the links between genes from records about chemicals. Many just mean that two genes share a chemical or a treatment in the cited papers.

MIR29A changes the state of CASP3 [PMID 36174668]; IRF3 [PMID 36174668]; PARP1 [PMID 36174668]; RELA [PMID 36174668].
MIR29A controls expression of GPX1 [PMID 36174668]; IL6 [PMID 36174668]; MAP1LC3B [PMID 36174668]; MAVS [PMID 36174668]; NDUFS1 [PMID 36174668]; PPM1D [PMID 21175813]; SOD2 [PMID 36174668].
MIR29A is affected by 2,3,7,8-tetrachlorodibenzodioxine [PMID 30096437]; 5-chloro-7-iodoquinolin-8-ol [PMID 22415087]; Arsenic [PMID 29107899]; Arsenic Trioxide [PMID 21175813, 22072212]; N-methyl-4-phenylpyridinium [PMID 36174668]; Resveratrol [PMID 22016468]; Sinomenine [PMID 37436133]; alternariol [PMID 28007639]; arsenite(3-) [PMID 22728250, 27932253]; benzo[a]pyrene [PMID 22048643]; biphenyl-4-amine [PMID 24857880]; bisphenol A [PMID 20417706, 33285269]; calcitriol [PMID 21592394]; carbon dioxide [PMID 29980036]; doxorubicin [PMID 26842497]; graphene oxide [PMID 32070776]; hydrogen peroxide [PMID 26339600]; hydroquinone [PMID 28733890]; isoprene [PMID 31765140]; manganese(II) chloride [PMID 28986288]; progesterone [PMID 30328349]; rifampicin [PMID 24552687]; sodium arsenite [PMID 29107899, 34032870]; testosterone [PMID 21592394, 22009729]; zinc dichloride [PMID 22415087].